microRNA: hsa-miR-491-5p
Species: Homo sapiens
Database: miRTarBase
Content: experimentally tested microRNA to target interactions; genes are those of the organism named

Repressed targets with strong evidence (18):
- CDK6 (cyclin dependent kinase 6): Luciferase reporter assay; PMID 24747968
- BCL2L1 (BCL2 like 1): Luciferase reporter assay, Western blot (site AUUUUCCCCCCACUCUCCCCACA); Flow cytometry, GFP reporter, QRTPCR, Western blot; Luciferase reporter assay; PMID 20039318, 23519249, 24747968
- MMP9 (matrix metallopeptidase 9): Luciferase reporter assay, Microarray, Western blot (site UGCCAUGUAAAUCCCCACU); Immunohistochemistry, Microarray, qRT-PCR, Western blot; Luciferase reporter assay (site TCCCCACT); Luciferase reporter assay, Western blotting, qRT-PCR, ELISA (site CAGTGCCATGTAAATCCCCACTG); PMID 21831363, 23725476, 27023472, 34664683
- IGF2BP1 (insulin like growth factor 2 mRNA binding protein 1): Luciferase reporter assay (site ACUCUGUUGGGGCUUCCCCACC, ACUCUGUUGGGGCUUGGAACCC); PMID 27158341
- SMAD3 (SMAD family member 3): Luciferase reporter assay, qRT-PCR, Western blot; PMID 25196641
- WNT3A (Wnt family member 3A): ChIP-seq, Immunohistochemistry, Luciferase reporter assay, qRT-PCR, Western blot; PMID 28358374
- MMP2 (matrix metallopeptidase 2): Immunohistochemistry, Microarray, qRT-PCR, Western blot; PMID 23725476
- FOXP4 (forkhead box P4): Luciferase reporter assay, qRT-PCR, Western blotting (site UAUUUCCCAAGAACCCCCCACAU); PMID 33936279
- KDM4B (lysine demethylase 4B): Luciferase reporter assay, qRT-PCR, Western blot; PMID 25725194
- SLC6A3 (solute carrier family 6 member 3): GFP reporter assay, Luciferase reporter assay, qRT-PCR, Western blot; PMID 27628529
- EGFR (epidermal growth factor receptor): Luciferase reporter assay; Luciferase reporter assay, qRT-PCR, Western blot; PMID 24747968, 25561284
- E2F2 (E2F transcription factor 2): Luciferase reporter assay, Western blotting (site CGACGUACCAAGAAGCACAUA); PMID 33342041
- TP53 (tumor protein p53): Flow cytometry, GFP reporter, QRTPCR, Western blot; PMID 23519249
- TCF7 (transcription factor 7): Luciferase reporter assay, Western blotting, qRT-PCR (site AUCUGCUGCCCCGCUUCCCCACA); PMID 36988257
- CAPNS1 (calpain small subunit 1): Luciferase reporter assay, qRT-PCR, Western blot; PMID 27994509
- GIT1 (GIT ArfGAP 1): Immunofluorescence, Immunohistochemistry, Luciferase reporter assay, qRT-PCR, Western blot (site gcaggagcuucugucccccacau, gcaggagcuucugucatttatau); PMID 24335959
- NOTCH3 (notch receptor 3): Luciferase reporter assay (site UCCCCAC, GGA-----UCCCCAC); PMID 27035429
- LBX2-AS1 (LBX2 antisense RNA 1): Luciferase reporter assay, Western blotting (site CCUCAGCUACUUAUUCCCCACC); PMID 33342041

Tested and not found to be a functional target (2):
- TAF10 (TATA-box binding protein associated factor 10): Luciferase reporter assay; PMID 20065103
- CHD4 (chromodomain helicase DNA binding protein 4): Luciferase reporter assay; PMID 20065103

Weak evidence from HITS-CLIP, PMID 19536157 (6):
- ELN (elastin)
- MAZ (MYC associated zinc finger protein)
- NKIRAS2 (NFKB inhibitor interacting Ras like 2)
- SCRT1 (scratch family transcriptional repressor 1)
- SDK2 (sidekick cell adhesion molecule 2)
- SOWAHA (sosondowah ankyrin repeat domain family member A)

Weak evidence from HITS-CLIP, PMID 23313552 (6):
PPP1R10 TEX261 ATXN2 MIER3 FOLR1 ZNF708

Weak evidence from HITS-CLIP, PMID 23824327 (7):
ACOX1, HSPA14, KLHL12, TRMT9B, TXNRD3, WNT16, ZNF701

Weak evidence from HITS-CLIP, PMID 24906430 (2):
PYGO1, SPRY4

Weak evidence from HITS-CLIP, PMID 27418678 (2):
AMPD3 MAF

Weak evidence from PAR-CLIP, PMID 20371350 (7):
CPNE2 ZNF138 ZNF703 GOSR1 PEG10 GPR173 CELSR2

Weak evidence from PAR-CLIP, PMID 21572407 (3):
- RIMOC1 (RAB7A interacting MON1-CCZ1 complex subunit 1)
- HMGA2 (high mobility group AT-hook 2)
- MARCHF9 (membrane associated ring-CH-type finger 9)

Weak evidence from PAR-CLIP, PMID 22012620 (1):
- IER5 (immediate early response 5)

Weak evidence from PAR-CLIP, PMID 22100165 (1):
MRO

Weak evidence from PAR-CLIP, PMID 22291592 (1):
DYRK1B

Weak evidence from PAR-CLIP, PMID 23446348 (4):
- HNRNPA0 (heterogeneous nuclear ribonucleoprotein A0)
- NACC2 (NACC family member 2)
- NFIB (nuclear factor I B)
- PPP1R9B (protein phosphatase 1 regulatory subunit 9B)

Weak evidence from PAR-CLIP, PMID 23592263 (59):
- CASKIN1 (CASK interacting protein 1)
- FIBCD1 (fibrinogen C domain containing 1)
- KCTD2 (potassium channel tetramerization domain containing 2)
- SH3PXD2A (SH3 and PX domains 2A)
- TMEM81 (transmembrane protein 81)
- ARRB1 (arrestin beta 1)
- B4GALT5 (beta-1,4-galactosyltransferase 5)
- SETD1B (SET domain containing 1B, histone lysine methyltransferase)
- IGFBP4 (insulin like growth factor binding protein 4)
- ATXN1L (ataxin 1 like)
- DIRAS1 (DIRAS family GTPase 1)
- CYP2W1 (cytochrome P450 family 2 subfamily W member 1)
- REXO1 (RNA exonuclease 1 homolog)
- ASCL2 (achaete-scute family bHLH transcription factor 2)
- SUMO1 (small ubiquitin like modifier 1)
- APH1A (aph-1A gamma-secretase subunit)
- FEM1A (fem-1 homolog A)
- TNFAIP1 (TNF alpha induced protein 1)
- MRPL12 (mitochondrial ribosomal protein L12)
- MFRP (membrane frizzled-related protein)
- YWHAZ (tyrosine 3-monooxygenase/tryptophan 5-monooxygenase activation protein zeta)
- AEN (apoptosis enhancing nuclease)
- MATCAP1 (microtubule associated tyrosine carboxypeptidase 1)
- PFKFB2 (6-phosphofructo-2-kinase/fructose-2,6-biphosphatase 2)
- CHAC1 (ChaC glutathione specific gamma-glutamylcyclotransferase 1)
- MRE11 (MRE11 double strand break repair nuclease)
- RALGAPA2 (Ral GTPase activating protein catalytic subunit alpha 2)
- SLC19A3 (solute carrier family 19 member 3)
- FASTK (Fas activated serine/threonine kinase)
- BTBD3 (BTB domain containing 3)
- RRAD (RRAD, Ras related glycolysis inhibitor and calcium channel regulator)
- ABCC5 (ATP binding cassette subfamily C member 5)
- PIN1 (peptidylprolyl cis/trans isomerase, NIMA-interacting 1)
- CARD10 (caspase recruitment domain family member 10)
- UBTF (upstream binding transcription factor)
- MID1IP1 (MID1 interacting protein 1)
- RNF11 (ring finger protein 11)
- FGFR4 (fibroblast growth factor receptor 4)
- THBS1 (thrombospondin 1)
- VPS72 (vacuolar protein sorting 72 homolog)
- EIF5AL1 (eukaryotic translation initiation factor 5A like 1)
- PLEC (plectin)
- TRIM28 (tripartite motif containing 28)
- PHYHIP (phytanoyl-CoA 2-hydroxylase interacting protein)
- ZNF8 (zinc finger protein 8)
- FTSJ3 (FtsJ RNA 2'-O-methyltransferase 3)
- SLC38A2 (solute carrier family 38 member 2)
- ICOSLG (inducible T cell costimulator ligand)
- SHOC2 (SHOC2 leucine rich repeat scaffold protein)
- AR (androgen receptor)
- TRAF6 (TNF receptor associated factor 6)
- DAZAP2 (DAZ associated protein 2)
- IDS (iduronate 2-sulfatase)
- CAPN15 (calpain 15)
- LDB1 (LIM domain binding 1)
- SHISA6 (shisa family member 6)
- TXLNA (taxilin alpha)
- C19orf47 (chromosome 19 open reading frame 47)
- ZNF561 (zinc finger protein 561)

Weak evidence from PAR-CLIP, PMID 24398324 (1):
HOXC6

Weak evidence from PAR-CLIP, PMID 26701625 (50):
ZNF764, GLIS2, SECISBP2L, LARP1, SBF1, CPSF7, AP1B1, PFN1, CFL1, SAMD4B, ADGRL1, SLC25A23, ARRB2, CAPS, GET3, NIPA2, ZNF516, GPS1, SH3GL1, ECE1, SSU72, SMTN, PKM, HIC2, NACC1,
MAP4, LUZP1, STK35, SCAMP4, MARCKSL1, GTPBP1, EIF5A, PLEKHM1, DCAKD, HLA-C, TRMU, CNOT12, EFNB1, PTK7, FBXL18, UBL5, NFIC, CAMTA2, ING4, SH3BP1, CLDN4, SIN3A, MNT, SEPTIN9, ESYT1

Weak evidence from PAR-CLIP, PMID 27292025 (6):
GIPC1, MSC, NDUFB11, SESN1, SLC10A3, SLC6A4
